MNXR196114: R08038

Reaction: 2 4,4',6,6'-Tetranitro-2,2'-azoxytoluene (MNXM1364132) + 4 H2O (WATER) = 4 2-hydroxylamino-4,6-dinitrotoluene (MNXM2475) + O2 (MNXM735438)
Mass and charge balanced.

The same reaction in each source database:
- ModelSEED rxn11692 (R08038): O2 + 4 2-Hydroxylamino-4,6-dinitrotoluene = 4 H2O + 2 4,4',6,6'-Tetranitro-2,2'-azoxytoluene
